A KEGG ortholog group

[Functional classification]
- KEGG Orthology (KO) > Brite Hierarchies > Protein families: genetic information processing > Translation factors
- Translation factors > Prokaryotic type > Elongation factors

The ortholog described above: elongation factor P--(R)-beta-lysine ligase
KEGG ortholog K04568
Symbol: epmA, poxA
EC: 6.3.1.-

[Genes in model organisms]
- Escherichia coli K-12 MG1655: epmA

[Cross-references]
- COG: COG2269

[References]
- Yanagisawa T et al. A paralog of lysyl-tRNA synthetase aminoacylates a conserved lysine residue in translation elongation factor P. Nat Struct Mol Biol 17:1136-43 (2010) doi:10.1038/nsmb.1889
